Reaction: alpha-Kdo-(2->4)-alpha-Kdo-(2->6)-lipid IVA (E. coli) + O-(S-9Z-hexadecenoylpantetheine-4'-phosphoryl)-L-serine residue = (9Z)-hexadecenoyl-(Kdo)2-lipid IVA (E. coli) + ACP
Not balanced or not checked.

The same reaction in each source database:
- ModelSEED: kdo2-lipid iva + Palmitoleoyl-ACPs = ACP + KDO2-(palmitoleoyl)-lipid IVA

Names: palmitoleoyl [acyl-carrier-protein]-dependent acyltransferase; PALMITOTRANS-RXN.c; palmitoleoyl ACP-dependent acyltransferase; PALMITOTRANS-RXN.p; Kdo2-lipid IVA palmitoleoyltransferase
EC numbers: 2.3.1.-; 2.3.1.242 (Kdo2-lipid IVA palmitoleoyltransferase)
Source identifiers: ModelSEED rxn20500, ModelSEED rxn20501
MetaNetX MNXR175620
